Caption: The relative concentrations of the metabolites. Notes: The relative concentrations of the metabolites involved in the glycolytic pathway and triacylglycerol pathway (part) in MDA-MB-231 cells (red) and MCF-7 cells (blue) after treatment with compound 1 in duration of 48 h. Data are expressed as the mean value ± SD of three independent experiments. Columns, mean of cells; bars, SD; * p < 0.05; *** p < 0.001; SD, standard deviation; purple text indicates metabolites concentrations changed after treatment in both cell lines; ER, endoplasmatic reticulum; ADP, adenosine diphosphate; ATP, adenosine triphosphate; GLC-6-P, glucose-6-phosphate; glycerol-3-P, glycerol-3-phosphate; DHAP, dihydroxyacetone phosphate; GAP, glyceraldehyde 3-phosphate; Ac-CoA, acetyl-coenzyme A.
Paper: Novel Thieno [2,3-b]pyridine Anticancer Compound Lowers Cancer Stem Cell Fraction Inducing Shift of Lipid to Glucose Metabolism. Matij Pervan, et al. Int J Mol Sci. 2022 Oct;23(19):11457. PMC9569594, F9
Pathway figure: Novel Thieno [2,3-b]pyridine Anticancer Compound Lowers Cancer Stem Cell Fraction Inducing Shift of Lipid to Glucose Metabolism
